# KAT7
Organism: Homo sapiens

Complexes listed under this subunit:
1. ING5-MYST2: KAT7, JADE1, ING5 [SPIKE]
2. SAS Complex: KAT7, NELFCD, KAT8 [Compleat; PMID 15659401]
3. KAT7, BRD1 [PDB; PDB:5gk9, PDB:7d0s, PDB:7d0p, PDB:7d0q, PDB:7d0r, PDB:7d0o, PDB:6mak, PDB:6maj]